Pathway figure: C–S bond formation through an ionic type of reaction in gliotoxin biosynthesis
Paper: Mini-Review: Ergothioneine and Ovothiol Biosyntheses, an Unprecedented Trans-Sulfur Strategy in Natural Product Biosynthesis. Nathchar Naowarojna, et al. Biochemistry. 2018 Jun 19;57(24):3309-3325. PMC6008215, F2

Caption: C–S bond formation through an ionic type of reaction in gliotoxin biosynthesis. In the gliotoxin 12 biosynthetic pathway, C–S bond formation mediated by GliG undergoes a nucleophilic attack by GSH on an acyliminium intermediate 5a, giving bis-glutathionylated intermediate 6.
